sucrose-3-(2-methylbutyryl)-4-isovalerate (cpd35739) in ModelSEED biochemistry

formula C22H38O13, charge 0, mass 510.534; SMILES CCC(C)C(=O)O[C@@H]1[C@@H](O)[C@@H](O[C@]2(CO)O[C@H](CO)[C@@H](O)[C@@H]2O)O[C@H](CO)[C@H]1OC(=O)CC(C)C; InChIKey BNTSBBGKFQEZMC-RCOSXJMQSA-N

Synonyms: 3-(2-methylbutanoyl)-4-(3-methylbutanoyl)sucrose; 3-(2-methylbutanoyl)-4-(isovaleryl)sucrose

MetaCyc CPD-19025

Formed in:
- 2-Methylbutyryl-CoA + sucrose mono-4-isovalerate <=> CoA + sucrose-3-(2-methylbutyryl)-4-isovalerate (rxn59902)
Consumed in:
- Isovaleryl-CoA + sucrose-3-(2-methylbutyryl)-4-isovalerate <=> CoA + sucrose-3-(2-methyl)butyryl-4-isovaleroyl-3'-isovalerate (rxn59755)
- Lauroyl-CoA + sucrose-3-(2-methylbutyryl)-4-isovalerate <=> CoA + sucrose-3-(2-methyl)butyryl-4-isovaleroyl-3'-laurate (rxn60047)